Compound: Forsythin
KEGG compound C17048
Also called: Phillyrin; Phillygenin-O-glucoside

## Properties
* Formula: C27H34O11
* Exact mass: 534.2101
* Mol weight: 534.55

## Classification
* Phytochemical compounds > Phenylpropanoids > Lignans > Lignan glycosides
* Dietary phytochemicals [br08012.html] > Other phytochemicals

## Cross-references
* CAS: 487-41-2
* PubChem: 96023526
* ChEBI: 80888
* KNApSAcK: C00000648
* NIKKAJI: J324.135A
